Phosphatidylinositol 3-kinase complex, class III, type I
Organism: Schizosaccharomyces pombe 972h-
Complex Portal accession: CPX-25763
Also called: Autophagy-specific vps34 PI3-kinase complex I

A phosphatidylinositol 3-kinase complex that specifically phosphorylates 1-phosphatidyl-1D-myo-inositol(1-) (CHEBI:57880) in an ATP- and Mn(2+)-dependent manner. Functions in autophagy.

Gene Ontology: 1-phosphatidylinositol-3-kinase activity (GO:0016303); macroautophagy (GO:0016236); phosphatidylinositol 3-kinase complex, class III, type I (GO:0034271)

Components:
1. atg14 (Autophagy-related protein 14, UniProt O42862)
2. vps15 (Serine/threonine-protein kinase vps15, UniProt O42900)
3. atg38 (PtdIns3K complex I subunit atg38, UniProt O94427)
4. pik3 (Phosphatidylinositol 3-kinase pik3, UniProt P50520)
5. atg6 (Vacuolar protein sorting-associated protein atg6, UniProt P87117)

EC: 2.7.1.137
Rhea reactions: RHEA:12709
Evidence: biological system reconstruction evidence based on inference from background scientific knowledge used in manual assertion (ECO:0005547)
References: PMID 31941401, PMID 34499173